ITGB1BP2 (Homo sapiens): relations recorded in Comparative Toxicogenomics Database
This database curates links between chemicals and genes. Its gene-to-gene pairs are inferred by rule, often only because both genes are linked to the same chemical, so the cited papers may not show a direct effect.

ITGB1BP2 has its state changed by ADRA1A [PMID 20030735, 23184943]; ADRA1B [PMID 20030735, 23184943]; ADRA1D [PMID 20030735, 23184943]; ADRA2A [PMID 20030735, 23184943]; ADRA2B [PMID 20030735, 23184943]; ADRA2C [PMID 20030735, 23184943]; AGT [PMID 18331727, 23184943]; AKT1 [PMID 16094411, 23184943]; ATP2B1 [PMID 16452157, 23184943]; ATP2B4 [PMID 16452157, 23184943]; BDKRB1 [PMID 23184943]; BDKRB2 [PMID 15363968, 17571167, 18054572, 23184943]; C5 [PMID 19284563, 19346296, 23184943]; CASR [PMID 17041782, 19781536, 21562303, 23184943]; CAV3 [PMID 21294223, 23184943]; CCL11 [PMID 10984371, 23184943]; CCL13 [PMID 10984371, 23184943]; CCL2 [PMID 10984371, 16771778, 23184943]; CCL5 [PMID 10984371, 23184943]; CCL7 [PMID 10984371, 23184943]; CCR10 [PMID 12055238, 23184943]; CCR4 [PMID 12055238, 23184943]; CCR8 [PMID 12055238, 23184943]; CCR9 [PMID 12055238, 23184943]; CD28 [PMID 14607919, 23184943].
ITGB1BP2 has its state changed by CHRM1 [PMID 12456425, 23184943]; CHRNA7 [PMID 21051662, 21715663, 23184943]; CHRNB2 [PMID 21715663, 23184943]; CXCL10 [PMID 23184943, 25833952]; CXCL12 [PMID 10984371, 11872090, 23184943]; CXCL2 [PMID 23184943, 25833952]; CXCL5 [PMID 23184943, 25833952]; CXCL8 [PMID 10984371, 11298490, 15748943, 23184943]; CXCL9 [PMID 12517959, 23184943, 25833952]; CXCR1 [PMID 11298490, 12055238, 23184943]; CXCR2 [PMID 11298490, 23184943, 25833952]; CXCR3 [PMID 12055238, 12517959, 23184943, 25833952]; CXCR4 [PMID 12055238, 23184943]; CXCR5 [PMID 12055238, 23184943]; CYP2E1 [PMID 19028543, 23184943]; CYSLTR1 [PMID 8014876, 9934474, 10391245, 10462554, 10509933, 11093801 and 6 more]; CYSLTR2 [PMID 11093801, 23184943]; EDN1 [PMID 19429182, 23184943]; EGF [PMID 11527950, 23184943]; F2 [PMID 2125206, 22244921, 23184943]; F2RL1 [PMID 16793902, 17571167, 23184943]; F2RL3 [PMID 16702038, 23184943]; GPBAR1 [PMID 23022524, 23184943]; HCAR3 [PMID 19237584, 23184943]; HRH1 [PMID 2419744, 11238657, 19443731, 23184943, 32061592].
ITGB1BP2 has its state changed by HRH4 [PMID 11181941, 17507084, 23184943]; IFNG [PMID 23184943, 23747339, 26609140]; IL1B [PMID 23184943, 23747339]; ITPR1 [PMID 17241155, 23184943]; KCNN4 [PMID 14985237, 23184943]; KDR [PMID 23184943]; KNG1 [PMID 10535458, 15363968, 18054572, 23184943]; OR1D2 [PMID 21454470, 23184943]; P2RX3 [PMID 12694404, 23184943]; P2RX7 [PMID 23184943]; P2RY1 [PMID 12694404, 23184943]; P2RY2 [PMID 23184943]; P2RY4 [PMID 12694404, 23184943]; PAFAH1B1 [PMID 15001556, 23184943]; PDGFB [PMID 19576918, 23184943]; PKD1 [PMID 15001556, 23184943]; PKD2 [PMID 15001556, 23184943]; PLA2G1B [PMID 15528384, 23184943]; PON2 [PMID 16141008, 23184943]; PRKCE [PMID 16793902, 23184943]; PRKD1 [PMID 15471852, 23184943]; PTGDR2 [PMID 16256979, 23184943]; PTGIR [PMID 23184943]; PTH [PMID 16094769, 23184943]; RYR1 [PMID 16372898, 18719443, 19191329, 23184943].
ITGB1BP2 has its state changed by SCT [PMID 1220513, 23184943]; SPHK1 [PMID 23184943]; STIM1 [PMID 18439569, 23184943]; TGFA [PMID 9263032, 11527950, 23184943]; TGFB1 [PMID 15703175, 23184943]; TNF [PMID 18704935, 23184943, 23747339, 26609140]; TRPA1 [PMID 17314320, 17684094, 19507004, 23184943]; TRPC1 [PMID 23184943, 24953315]; TRPC6 [PMID 11535132, 14551041, 21562303, 23184943]; TRPM2 [PMID 22036725, 23184943]; TRPM7 [PMID 19515901, 23184943]; TRPV1 [PMID 11606325, 16597917, 17332266, 17508023, 19602228, 23184943]; TRPV2 [PMID 23184943]; TRPV4 [PMID 18355916, 23184943]; TRPV5 [PMID 23184943, 23747339]; TRPV6 [PMID 17292493, 19996302, 21146870, 23184943, 30170189]; VEGFA [PMID 14551041, 23184943, 30524369].
ITGB1BP2 is affected by (-)-epigallocatechin 3-gallate [PMID 22079256]; ATP [PMID 23184943]; CGP 52608 [PMID 28238834]; Ca ++ [PMID 23184943]; Vincristine [PMID 23649840]; all-trans-retinoic acid [PMID 23724009]; aristolochic acid A [PMID 33212167]; benzo[a]pyrene [PMID 27901495]; bisphenol A [PMID 31715268]; doxorubicin [PMID 29803840]; methyl methanesulfonate [PMID 23649840]; potassium chromate [PMID 22079256]; silicon dioxide [PMID 25895662]; sunitinib [PMID 31533062]; triclosan [PMID 30510588].
ITGB1BP2 is in a complex with PPP5C; RORA; SUGT1.